Pathway: polypeptide chain elongation
Organism: Bacillus cereus (strain Q1)

Class: Protein biosynthesis

Member: Elongation factor P, gene efp (BCQ_3984), UniProt B9IXJ1
  Location: Cytoplasm
  Function: Involved in peptide bond synthesis. Stimulates efficient translation and peptide-bond synthesis on native or reconstituted 70S ribosomes in vitro. Probably functions indirectly by altering the affinity of the ribosome for aminoacyl-tRNA, thus increasing their reactivity as acceptors for peptidyl transferase.
  Evidence for the pathway: by sequence model
